One lipid class (a kind of Ganglioside), from SwissLipids.
SMILES: O[C@H]1[C@H](O[C@@H](O[C@@H]2[C@H]([C@H](O[C@@H]3[C@H](OS(=O)(=O)[O-])[C@H]([C@H](O[C@@H]4[C@H](O[C@@H](OC[C@@H]([C@@H](*)O)NC(=O)*)[C@@H]([C@H]4O)O)CO)O[C@@H]3CO)O)O[C@H](CO)[C@@H]2O)NC(C)=O)[C@@H]([C@H]1OS(=O)(=O)[O-])O)CO

Together, these records describe 3-O-sulfo-beta-D-galactosyl-(1->3)-N-acetyl-beta-D-galactosaminyl-(1->4)-(3-O-sulfo)-beta-D-galactosyl-(1->4)-beta-D-glucosyl-(11')-ceramide(2-).